MicroRNAs and Toll-like receptor signaling pathway in hepatitis B virus infection
Regulation of microRNA by hepatitis B virus infection and their possible association with control of innate immunity. Xia Jiang, et al. World J Gastroenterol. 2014 Jun 21;20(23):7197-7206. PMC4064064, F3

MicroRNAs and Toll-like receptor signaling pathway in hepatitis B virus infection. IRAK: Interleukin (IL)-1 receptor-associated kinase 1; IRF: Interferon regulator factor; miRNA: MicroRNA; MYD88: Myeloid differentiation factor 88; NF-κB: Nuclear factor-κB; TLR: Toll-like receptor; TRAF: Tumor necrosis factor receptor-associated factor.

Possible Homo sapiens genes, matched automatically to the figure's text: TLR4, TLR3, TLR7, TLR9, MYD88, IRAK1, TRAF6, IRF3
